COL4A5 (Homo sapiens): relations recorded in Comparative Toxicogenomics Database
Pathway Commons computed the links between genes from records about chemicals. Many just mean that two genes share a chemical or a treatment in the cited papers.

COL4A5 has its expression controlled by PPARA [PMID 19710929].
COL4A5 is affected by Aflatoxin B2 alpha [PMID 30157460]; acrolein [PMID 32845096]; acrylamide [PMID 32763439]; aflatoxin B1 [PMID 30157460]; all-trans-retinoic acid [PMID 17138961, 28689802]; aristolochic acid A [PMID 33212167]; benzo[a]pyrene [PMID 27901495, 30157460]; benzo[e]pyrene [PMID 30157460]; bisphenol A [PMID 31601247]; butanal [PMID 26079696]; calcitriol [PMID 26485663]; copper(II) sulfate [PMID 19549813]; crocidolite asbestos [PMID 29523930]; curcumin [PMID 15713895]; cyclosporin A [PMID 20106945, 25562108]; doxorubicin [PMID 37062353]; methapyrilene [PMID 30157460]; mifepristone [PMID 17584828]; nickel atom [PMID 24768652, 25583101]; ozone [PMID 32845096]; paracetamol [PMID 29067470]; pirinixic acid [PMID 19710929]; potassium chromate [PMID 22714537]; selenomethylselenocysteine [PMID 18514395]; silicon dioxide [PMID 25895662].
COL4A5 is affected by sulforaphane [PMID 31838189]; sunitinib [PMID 31533062]; testosterone [PMID 33359661]; tris(2-butoxyethyl) phosphate [PMID 29024780]; valproic acid [PMID 29154799]; zoledronic acid [PMID 24714768].